Pathway: (R)-pantothenate biosynthesis
Organism: Bordetella petrii (strain ATCC BAA-461 / DSM 12804 / CCUG 43448 / CIP 107267 / Se-1111R)

Class: Cofactor biosynthesis

Sub-pathway: (R)-pantoate from 3-methyl-2-oxobutanoate
Step 1 of 2: 3-methyl-2-oxobutanoate hydroxymethyltransferase, gene panB (Bpet4879), UniProt A9IHJ7, EC 2.1.2.11
  (6R)-5,10-methylene-5,6,7,8-tetrahydrofolate + 3-methyl-2-oxobutanoate + H2O = 2-dehydropantoate + (6S)-5,6,7,8-tetrahydrofolate [RHEA:11824]
  Cofactors: Mg(2+)
  Location: Cytoplasm
  Evidence for the pathway: by sequence model

Sub-pathway: (R)-pantothenate from (R)-pantoate and beta-alanine
Step 1 of 1: Pantothenate synthetase, gene panC (Bpet0528), UniProt A9I1G8, EC 6.3.2.1
  (R)-pantoate + beta-alanine + ATP = (R)-pantothenate + AMP + diphosphate + H(+) [RHEA:10912]
  Location: Cytoplasm
  Function: Catalyzes the condensation of pantoate with beta-alanine in an ATP-dependent reaction via a pantoyl-adenylate intermediate.
  Evidence for the pathway: by sequence model
